Organism: Pseudomonas aeruginosa PAO1
General function: Involved in adenosylmethionine decarboxylase activity
Specific function: Catalyzes the decarboxylation of S-adenosylmethionine to S-adenosylmethioninamine (dcAdoMet), the propylamine donor required for the synthesis of the polyamines spermine and spermidine from the diamine putrescine

## Reactions
S-adenosyl-L-methionine + Hydrogen ion => Decarboxy-SAM + Carbon dioxide

## Metabolites
Carbon dioxide; Decarboxy-SAM; Hydrogen ion; S-Adenosylmethioninamine; S-Adenosylmethionine

## Gene Ontology
Function: adenosylmethionine decarboxylase activity; carbon-carbon lyase activity; carboxy-lyase activity; catalytic activity; lyase activity
Process: cellular amino acid and derivative metabolic process; cellular amino acid derivative metabolic process; cellular biogenic amine metabolic process; cellular metabolic process; metabolic process; polyamine biosynthetic process; polyamine metabolic process; spermidine biosynthetic process

Protein: S-adenosylmethionine decarboxylase proenzyme (speD, PA0654); also called AdoMetDC, SAMDC, S-adenosylmethionine decarboxylase beta chain, S-adenosylmethionine decarboxylase alpha chain